Energy supply pathways in normal cardiomyocytes under stimulation
Empagliflozin’s cardioenergetic protective effects through PPARα pathway modulation in heart failure. Hua Wei, et al. Front Pharmacol. 2025;16(NA). PMC12575102, F5

Energy supply pathways in normal cardiomyocytes under stimulation. Under conditions of energy stress (e.g., hunger or increased energy demand), elevated AMP/ATP and NAD+/NADH ratios coordinately activate the AMPK and Sirt1 signaling axis. This pathway mediates metabolic reprogramming through two major branches: Fatty acid metabolic pathway: Sirt1 deacetylates and enhances the transcriptional activity of PPARα. PPARα forms a functional heterodimer with RXRα, upregulating gene expression of the fatty acid transporter CD36 and the rate-limiting β-oxidation enzyme CPT1a, synergistically promoting fatty acid uptake and oxidation to drive ATP production. Glucose utilization pathway: AMPK directly stimulates the expression and membrane translocation of the glucose transporter GLUT4, enhancing glucose uptake and utilization to accelerate glycolysis for rapid energy supply

Possible Homo sapiens genes, matched automatically to the figure's text: CD36, PPARA, RXRA
